MNXR135490: N-acetyl-D-galactosamine 6-sulfate 6-sulfohydrolase

Reaction: sulfate = H2O
Not balanced or not checked.
Compounds:
- sulfate (MNXM58; chebi:16189), O4S, charge -2, SMILES O=S(=O)([O-])[O-]
- H2O (WATER; mnx:WATER), H2O, charge 0, SMILES [H]O[H]
EC numbers: 3.1.6.1 (arylsulfatase (type I)); 3.1.6.12 (N-acetylgalactosamine-4-sulfatase); 3.1.6.13 (iduronate-2-sulfatase); 3.1.6.14 (N-acetylglucosamine-6-sulfatase); 3.1.6.18 (glucuronate-2-sulfatase); 3.1.6.4 (N-acetylgalactosamine-6-sulfatase); 3.1.6.8 (cerebroside-sulfatase); 3.10.1.1 (N-sulfoglucosamine sulfohydrolase)

The same reaction in each source database:
- ModelSEED rxn07093 (N-acetyl-D-galactosamine 6-sulfate 6-sulfohydrolase; L-iduronate-2-sulfate 2-sulfohydrolase; N-acetyl-D-galactosamine-4-sulfate 4-sulfohydrolase; N-acetyl-D-glucosamine-6-sulfate 6-sulfohydrolase): H2O = Sulfate
